SYT4 (synaptotagmin IV)
Signalling relations curated in SPIKE. Organism: Homo sapiens.

Interacts with: SYNCRIP (IP) [PMID 16189514]; SGTA (IP) [PMID 16189514]; STX4 (IP) [PMID 16189514]